Organism: Streptococcus pneumoniae (strain Hungary19A-6)

Sub-pathway: L-methionine from L-homocysteine (MetE route)
Step 1 of 1: 5-methyltetrahydropteroyltriglutamate--homocysteine methyltransferase, gene metE (SPH_0684), UniProt B1IAA7, EC 2.1.1.14
  5-methyltetrahydropteroyltri-L-glutamate + L-homocysteine = tetrahydropteroyltri-L-glutamate + L-methionine [RHEA:21196]
  Cofactors: Zn(2+)
  Function: Catalyzes the transfer of a methyl group from 5-methyltetrahydrofolate to homocysteine resulting in methionine formation.
  Evidence for the pathway: by sequence model

Sub-pathway: O-acetyl-L-homoserine from L-homoserine
Step 1 of 1: Homoserine O-acetyltransferase, gene metAA (SPH_1690), UniProt B1ICZ6, EC 2.3.1.31
  L-homoserine + acetyl-CoA = O-acetyl-L-homoserine + CoA [RHEA:13701]
  Location: Cytoplasm
  Evidence for the pathway: by sequence model

Pathway: L-methionine biosynthesis via de novo pathway (amino-acid biosynthesis) in Streptococcus pneumoniae (strain Hungary19A-6).
